1,4-Dichlorobenzene degradation (pae00627)

Organism: Pseudomonas aeruginosa PAO1
Source: PAMDB

Proteins:
Alkaline phosphatase (phoA, PA3296); acetylpolyamine aminohydrolase (aphA, PA1409); Fatty acid oxidation complex subunit alpha (fadB, PA3014)

Metabolites:
2-Aminobenzoic acid; 3-Hydroxyanthranilic acid; 4-Hydroxybenzoic acid; 4-Nitrophenol; Acetic acid; Acetyl-CoA; Crotonoyl-CoA; Gallic acid; Hydroquinone; Phosphate; Water; p-Aminobenzoic acid